One subsystem of Curated model of A. baumannii ATCC 19606 (BioModels MODEL2406250008), a genome-scale metabolic model of Acinetobacter baumannii ATCC 19606 = CIP 70.34 = JCM 6841: 1 reaction and 1 gene.

1. CDP-diacylglycerol:L-serine 3-phosphatidyltransferase, EC 2.7.8.8
   CDP-diacylglycerol + L-Serine <-> CMP + Phosphatidylserine  (cytoplasm)
   Genes: PROKKA_01628

Subsystem: Glycine, serine and threonine metabolism; rn00564 Glycerophospholipid metabolism; rn01100 Metabolic pathways